# Peptide
KEGG compound C00012

Properties:
* Formula: C2H4NO2R(C2H2NOR)n

Reactions:
* Peptide + H2O <=> L-Proline + Peptide (R00135, EC 3.4.11.5)
* D-Glutamate + Peptide <=> D-Glutamyl-peptide (R01578)
* (5-L-Glutamyl)-peptide + Taurine <=> Peptide + 5-L-Glutamyl-taurine (R01687, EC 2.3.2.2)
* (5-L-Glutamyl)-peptide + Amino acid <=> Peptide + 5-L-Glutamyl amino acid (R04159, EC 2.3.2.2)
* Biocytin + 2 Peptide <=> Holo-[carboxylase] + 2 H2O (R04869, EC 3.4.-.-)
* (5-L-Glutamyl)-peptide + Se-Methyl-L-selenocysteine <=> Peptide + gamma-Glutamyl-Se-methylselenocysteine (R04935, EC 2.3.2.2)
* S-Farnesyl protein + H2O <=> Protein C-terminal S-farnesyl-L-cysteine + Peptide (R09845, EC 3.4.24.84, 3.4.22.-)

Pathways:
* Arginine and proline metabolism (map00330)
* Metabolic pathways (map01100)
* Pathways of neurodegeneration - multiple diseases (map05022)

Networks:
* Alzheimer disease (nt06460)
* Huntington disease (nt06461)
* Parkinson disease (nt06463)
* Amyotrophic lateral sclerosis (nt06464)
* Prion disease (nt06465)
* Pathways of neurodegeneration (nt06466)

Comment:
* Generic compound in reaction hierarchy

Cross-references:
* PubChem: 3314
